L-isoleucine biosynthesis in Chlorobium phaeobacteroides (strain BS1)

Class: Amino-acid biosynthesis

Sub-pathway: L-isoleucine from 2-oxobutanoate
Step 2 of 4: Ketol-acid reductoisomerase (NADP(+)), gene ilvC (Cphamn1_1719), UniProt B3EKV1, EC 1.1.1.86
  (2R)-2,3-dihydroxy-3-methylbutanoate + NADP(+) = (2S)-2-acetolactate + NADPH + H(+) [RHEA:22068]
  (2R,3R)-2,3-dihydroxy-3-methylpentanoate + NADP(+) = (S)-2-ethyl-2-hydroxy-3-oxobutanoate + NADPH + H(+) [RHEA:13493]
  Cofactors: Mg(2+)
  Function: Involved in the biosynthesis of branched-chain amino acids (BCAA). Catalyzes an alkyl-migration followed by a ketol-acid reduction of (S)-2-acetolactate (S2AL) to yield (R)-2,3-dihydroxy-isovalerate. In the isomerase reaction, S2AL is rearranged via a Mg-dependent methyl migration to produce 3-hydroxy-3-methyl-2-ketobutyrate (HMKB). In the reductase reaction, this 2-ketoacid undergoes a metal-dependent reduction by NADPH to yield (R)-2,3-dihydroxy-isovalerate.
  Evidence for the pathway: by sequence model
